26S proteasome non-ATPase regulatory subunit 10
KEGG ortholog K06694
Symbol: PSMD10

[Functional classification]
KEGG Orthology (KO) > Brite Hierarchies > Protein families: genetic information processing > Proteasome
Proteasome > Eukaryotic proteasome > Regulatory particles > PA700 (19S proteasome) > non-ATPase subunits

[Genes in model organisms]
Homo sapiens (human): PSMD10
Mus musculus (house mouse): Psmd10
Caenorhabditis elegans (nematode): F40G9.17
Saccharomyces cerevisiae (budding yeast): NAS6
Arabidopsis thaliana (thale cress): AT2G03430
Rattus norvegicus (rat): Psmd10
Danio rerio (zebrafish): psmd10
Schizosaccharomyces pombe (fission yeast): nas6
Oryza sativa japonica (Japanese rice): 4334173

[References]
Man JH et al. Gankyrin plays an essential role in Ras-induced tumorigenesis through regulation of the RhoA/ROCK pathway in mammalian cells. J Clin Invest 120:2829-41 (2010) doi:10.1172/JCI42542
Kaneko T et al. Assembly pathway of the Mammalian proteasome base subcomplex is mediated by multiple specific chaperones. Cell 137:914-25 (2009) doi:10.1016/j.cell.2009.05.008
